Regulatory module: Module M26: positive regulation of single-species biofilm formation on inanimate substrate
Species: Pseudomonas aeruginosa PAO1
Database: Abasy Atlas
Enriched processes: positive regulation of single-species biofilm formation on inanimate substrate (GO:1900233, q = 4.2e-02)
Method: natural decomposition of the regulatory network into locally independent modules

Genes:
- PA0691
- bfmR: protein BfmR
